Type: synthetic organic

Targets:
- LCK proto-oncogene, Src family tyrosine kinase [LCK] (inhibitor, inhibition; pIC50 8.3; human; PMID 17280833)
- tyrosine kinase non receptor 2 [TNK2] (inhibitor, inhibition; pIC50 9.0; human; PMID 17280833)

Ligand: compound 30 [PMID: 17280833]